Regulog: IolR - Frankineae/Propionibacterineae/Pseudonocardiaceae
Species: Frankineae/Propionibacterineae/Pseudonocardiaceae
Database: RegPrecise 3
Biological process: Inositol utilization
Regulator family: GntR/Others
Regulator type: Transcription factor
Genomes: Propionibacterium acnes KPA171202 (13 genes); Acidothermus cellulolyticus 11B (18 genes); Saccharopolyspora erythraea NRRL 2338 (19 genes); Nakamurella multipartita DSM 44233 (15 genes)
Most common sites: CTAATGTTAGCACAAAGC, TATTTGACAGGACATATA, AACATGTTAGCACAATTG, TATTTGTTAGTACAAATT, TCCTTGACAGGACAAACT, CATATGTCAATACAATTG

Regulated gene orthologs, most conserved first:
- iolE (Inosose dehydratase (EC 4.2.1.44)): 4 of 4 genomes (PPA0468, Acel_1812, SACE_2907, Namu_3352)
- iolA (Methylmalonate-semialdehyde dehydrogenase (EC 1.2.1.27)): 4 of 4 genomes (PPA0461, Acel_1799, SACE_5185, Namu_4538)
- iolG (Myo-inositol 2-dehydrogenase 2 (EC 1.1.1.18)): 4 of 4 genomes (PPA0463, Acel_1805, SACE_2908, Namu_4534)
- iolC (5-keto-2-deoxygluconokinase (EC 2.7.1.92)): 4 of 4 genomes (PPA0456, Acel_1803, SACE_5189, Namu_4542)
- iolJ (5-keto-2-deoxy-D-gluconate-6 phosphate aldolase (EC 4.1.2.29)): 4 of 4 genomes (PPA0457, Acel_1802, SACE_5188, Namu_4541)
- iolB (5-deoxy-glucuronate isomerase (EC 5.3.1.-)): 4 of 4 genomes (PPA0458, Acel_1801, SACE_5187, Namu_4540)
- iolD (Epi-inositol hydrolase (EC 3.7.1.-)): 4 of 4 genomes (PPA0459, Acel_1800, SACE_5186, Namu_4539)
- iolR3 (Inositol utilization transcriptional regulator, GntR family): 3 of 4 genomes (Acel_1804, SACE_5191, Namu_4543)
- iolR (Inositol utilization transcriptional regulator, GntR family): 2 of 4 genomes (PPA0455, SACE_4660)
- iolTA (Inositol ABC transport system sugar-binding protein): 2 of 4 genomes (Acel_1806, Namu_4537)
- iolTB (Inositol ABC transport system permease protein): 2 of 4 genomes (Acel_1807, Namu_4536)
- iolTC (Inositol ABC transport system ATP-binding protein): 2 of 4 genomes (Acel_1808, Namu_4535)
- iolH (putative sugar-phosphate epimerase/isomerase IolH): 2 of 4 genomes (Acel_1810, SACE_2905)
- iolG2 (Myo-inositol 2-dehydrogenase 1 (EC 1.1.1.18)): 2 of 4 genomes (Acel_1814, Namu_3353)
- iolR1 (Inositol utilization transcriptional regulator, GntR family): 1 of 4 genomes (PPA0462)
- tal (Transaldolase (EC 2.2.1.2)): 1 of 4 genomes (PPA0454)
- iolT (Myo-inositol transporter, MFS family): 1 of 4 genomes (SACE_2904)
- yadN (Probable tautomerase (EC 5.3.2.-)): 1 of 4 genomes (SACE_4661)
- iolY (Inositol 2-dehydrogenase): 1 of 4 genomes (Namu_5196)
- iolG4 (Inositol 2-dehydrogenase): 1 of 4 genomes (Namu_1848)
- iolR2 (Transcriptional regulator for inositol utilization, LacI family): 1 of 4 genomes (Namu_3354)
